Reaction: Hyocholic acid [side 1] = Hyocholic acid [side 2]
Mass and charge balanced. Transport between compartments.

The same reaction in each source database:
- BiGG: Hyocholic acid; gamma-Muricholate [model boundary] = Hyocholic acid; gamma-Muricholate [cytosol]
- BiGG: Hyocholic acid; gamma-Muricholate [model boundary] = Hyocholic acid; gamma-Muricholate [extracellular]
- BiGG: Hyocholic acid; gamma-Muricholate [endoplasmic reticulum] = Hyocholic acid; gamma-Muricholate [cytosol]

Names: DM hyochol(c); EX hyochol(e); Bile salt transport (hyocholic acid)

Source identifiers: BiGG DM_hyochol_c, BiGG EX_hyochol_e, BiGG HYOCHOLtr
MetaNetX MNXR155924
